Regulated entity: MYL4
Type: protein
Organism: Homo sapiens
Identifier: P12829
Protein name: Myosin light chain 4

Curated causal relations that act on it:
- MYOD1/SWI/SNF complex (complex: MYOD1, PBX1, SWI/SNF complex) increases the expression of MYL4 by transcriptional regulation (indirect).
  Evidence (PMID 15870273; Homo sapiens, muscle): Swi/snf enzymes are necessary for myod to activate muscle gene transcription / myod increased the expression of 94 genes and decreased that of 70 genes /these 94 genes (represented by 96 array features) were analyzed for their dependence on a functional brg1-based swi/snf complex. In the presence of dominant-negative brg1, 29 genes did not achieve full activation by myod, as determined by statistical criteria (q 0.05) and a twofold or more decrease in expression level (table 1; see also table s1 in the supplemental material)